# Jag1
Organism: Mus musculus
Protein name: Protein jagged-1

Ligands in cell-cell communication lists:
- Notch1 (Neurogenic locus notch homolog protein 1): listed by Baccin 2020, OmniPath ligrecextra; most lists have ligand and receptor the other way round; membrane ligand; curators' verdict: correct; PMID 23086448, 22390640, 11006133, 16713569, 18495817, 18660822, 7697721, 17537801, 21820430
- Notch2 (Neurogenic locus notch homolog protein 2): listed by Baccin 2020, OmniPath ligrecextra; most lists have ligand and receptor the other way round; membrane ligand; curators' verdict: correct; PMID 10551863, 10958687, 23965337
- Notch3 (Neurogenic locus notch homolog protein 3): listed by Baccin 2020, OmniPath ligrecextra; most lists have ligand and receptor the other way round; membrane ligand; curators' verdict: correct; PMID 11006133, 12482954, 14714274, 22487239
- Notch4 (Neurogenic locus notch homolog protein 4): listed by Baccin 2020, OmniPath ligrecextra; most lists have ligand and receptor the other way round; membrane ligand; curators' verdict: not expressed
- Cd46 (Membrane cofactor protein): listed by CellChatDB v2; most lists have ligand and receptor the other way round; CD46 signalling; cell-cell contact; PMID 23086448